Pathway: L-valine biosynthesis
Organism: Pectobacterium atrosepticum (strain SCRI 1043 / ATCC BAA-672) (Erwinia carotovora subsp. atroseptica)

Class: Amino-acid biosynthesis

Sub-pathway: L-valine from pyruvate
Step 2 of 4: Ketol-acid reductoisomerase (NADP(+)), gene ilvC (ECA4221), UniProt Q6CZD1, EC 1.1.1.86
  (2R)-2,3-dihydroxy-3-methylbutanoate + NADP(+) = (2S)-2-acetolactate + NADPH + H(+) [RHEA:22068]
  (2R,3R)-2,3-dihydroxy-3-methylpentanoate + NADP(+) = (S)-2-ethyl-2-hydroxy-3-oxobutanoate + NADPH + H(+) [RHEA:13493]
  Cofactors: Mg(2+)
  Function: Involved in the biosynthesis of branched-chain amino acids (BCAA). Catalyzes an alkyl-migration followed by a ketol-acid reduction of (S)-2-acetolactate (S2AL) to yield (R)-2,3-dihydroxy-isovalerate. In the isomerase reaction, S2AL is rearranged via a Mg-dependent methyl migration to produce 3-hydroxy-3-methyl-2-ketobutyrate (HMKB). In the reductase reaction, this 2-ketoacid undergoes a metal-dependent reduction by NADPH to yield (R)-2,3-dihydroxy-isovalerate.
  Evidence for the pathway: by sequence model
Step 3 of 4: Dihydroxy-acid dehydratase, gene ilvD (ECA4226), UniProt Q6CZC7, EC 4.2.1.9
  (2R)-2,3-dihydroxy-3-methylbutanoate => 3-methyl-2-oxobutanoate + H2O [RHEA:24809]
  (2R,3R)-2,3-dihydroxy-3-methylpentanoate => (S)-3-methyl-2-oxopentanoate + H2O [RHEA:27694]
  Cofactors: [2Fe-2S] cluster, Mg(2+)
  Evidence for the pathway: by sequence model
